PRSS41: pathway-derived functional interactions
Reactome functional interaction network. Organism: Homo sapiens.

- PRSS41 is acted on by [catalysis] GPLD1.